Organism: Sinorhizobium fredii (strain NBRC 101917 / NGR234)

Sub-pathway: sulfite from sulfate
Member: Adenosine 5'-phosphosulfate reductase, gene cysH (NGR_c06960), UniProt C3MIE1, EC 1.8.4.10
  [thioredoxin]-disulfide + sulfite + AMP + 2 H(+) = adenosine 5'-phosphosulfate + [thioredoxin]-dithiol [RHEA:21976] PMID:10464198
  Cofactors: [4Fe-4S] cluster
  Location: Cytoplasm
  Function: Catalyzes the formation of sulfite from adenosine 5'-phosphosulfate (APS) using thioredoxin as an electron donor.
  Evidence for the pathway: by sequence model

Pathway: hydrogen sulfide biosynthesis (sulfur metabolism) in Sinorhizobium fredii (strain NBRC 101917 / NGR234).
